# frovatriptan
Type: synthetic organic, approved drug

Targets:
5-HT1A receptor [HTR1A] (agonist; pKi 7.2; human; PMID 9986723)
5-HT1B receptor [HTR1B] (agonist; pKi 8.0; human; PMID 9986723)
5-HT1D receptor [HTR1D] (agonist; pKi 8.4; human; PMID 9986723)